# SLC39A7 (solute carrier family 39 member 7)

Organism: Homo sapiens
Source: PhosphoSitePlus regulatory sites

Modified sites with a known effect (4):
- S275 phosphorylation: RSTKEKQsSEEEEKE | domain Zip | function: activity, induced; phosphorylation | process: exocytosis, induced; signaling pathway regulation | note: maximal activation, SLC39A7 and Akt activation, zinc release and downstream effectors GSK3B, and p70 S6, phosphorylation of multiple kinases | PMID 28205653; 31483418
- S276 phosphorylation: STKEKQSsEEEEKET | domain Zip | function: activity, induced; phosphorylation | process: exocytosis, induced; signaling pathway regulation | note: maximal activation, SLC39A7 and Akt activation, zinc release and downstream effectors GSK3B, and p70 S6, phosphorylation of multiple kinases | PMID 28205653; 31483418
- S293 phosphorylation: VQKRRGGsTVPKDGP | domain Zip | function: activity, induced; phosphorylation | process: exocytosis, induced; signaling pathway regulation | note: maximal activation, SLC39A7 and Akt activation, zinc release and downstream effectors GSK3B, and p70 S6, phosphorylation of multiple kinases | PMID 28205653
- T294 phosphorylation: QKRRGGStVPKDGPV | domain Zip | function: activity, induced; phosphorylation | process: exocytosis, induced; signaling pathway regulation | note: maximal activation, SLC39A7 and Akt activation, zinc release and downstream effectors GSK3B, and p70 S6, phosphorylation of multiple kinases | PMID 28205653

Protein type: Membrane protein, integral; Membrane protein, multi-pass; Transporter; Transporter, SLC family
UniProt: Q92504
